Organism: Burkholderia ambifaria (strain ATCC BAA-244 / DSM 16087 / CCUG 44356 / LMG 19182 / AMMD) (Burkholderia cepacia (strain AMMD))

Sub-pathway: heme O from protoheme
Step 1 of 1: Protoheme IX farnesyltransferase, gene ctaB (Bamb_2894), UniProt Q0BBM3, EC 2.5.1.141
  heme b + (2E,6E)-farnesyl diphosphate + H2O = Fe(II)-heme o + diphosphate [RHEA:28070]
  Location: Cell inner membrane; Multi-pass membrane protein
  Evidence for the pathway: by sequence model

Pathway: heme O biosynthesis (porphyrin-containing compound metabolism) in Burkholderia ambifaria (strain ATCC BAA-244 / DSM 16087 / CCUG 44356 / LMG 19182 / AMMD) (Burkholderia cepacia (strain AMMD)).
